S-Adenosyl-L-methionine + (S)-6-O-Methylnorlaudanosoline <=> S-Adenosyl-L-homocysteine + 3'-Hydroxy-N-methyl-(S)-coclaurine
KEGG reaction R08794

## Equation
S-Adenosyl-L-methionine + (S)-6-O-Methylnorlaudanosoline <=> S-Adenosyl-L-homocysteine + 3'-Hydroxy-N-methyl-(S)-coclaurine

## Compounds
  S-Adenosyl-L-methionine (C00019, C15H22N6O5S)
  S-Adenosyl-L-homocysteine (C00021, C14H20N6O5S)
  3'-Hydroxy-N-methyl-(S)-coclaurine (C05202, C18H21NO4)
  (S)-6-O-Methylnorlaudanosoline (C06517, C17H19NO4)

## Substrate-product pairs
  S-Adenosyl-L-methionine / S-Adenosyl-L-homocysteine (RC00003)
  3'-Hydroxy-N-methyl-(S)-coclaurine / (S)-6-O-Methylnorlaudanosoline (RC01198)

## Pathways
  Isoquinoline alkaloid biosynthesis (map00950)
  Biosynthesis of secondary metabolites (map01110)

## Enzymes
  (RS)-1-benzyl-1,2,3,4-tetrahydroisoquinoline N-methyltransferase (EC 2.1.1.115)

## Orthologs
  (RS)-1-benzyl-1,2,3,4-tetrahydroisoquinoline N-methyltransferase (CNMT, K13384)
